# SLC22A8
Organism: Homo sapiens
Identifier: Q8TCC7
Protein name: Organic anion transporter 3

Regulation collected from pathway and interaction resources:
HNF1B (Hepatocyte nuclear factor 1-beta) acts on SLC22A8 [SPIKE; PMID 16793932]
ATF1 (Cyclic AMP-dependent transcription factor ATF-1) induces transcription of SLC22A8 [ExTRI, GEREDB, TRRUST, DoRothEA confidence D; PMID 16809478]
CREB1 (Cyclic AMP-responsive element-binding protein 1) induces transcription of SLC22A8 [ExTRI, GEREDB, NTNU.Curated, TRRUST, DoRothEA confidence D; PMID 16809478]
HNF1A (Hepatocyte nuclear factor 1-alpha) induces transcription of SLC22A8 [ExTRI, NTNU.Curated; PMID 16793932]
Small molecules without a cited paper, each acts on SLC22A8: 126941, 135410875 [CancerDrugsDB]

Intercellular roles and location: cell surface, plasma membrane, receptor, transmembrane, transporter